V/A-type H+/Na+-transporting ATPase subunit F
KEGG ortholog K02122
Symbol: ATPVF, ntpF, atpF

## Pathways
  Oxidative phosphorylation (map00190)
  Metabolic pathways (map01100)

## Modules
  V/A-type ATPase, prokaryotes (M00159)

## Cross-references
  COG: COG1436
  TC: 3.A.2.2 3.A.2.3

## References
  Takase K et al. Sequencing and characterization of the ntp gene cluster for vacuolar-type Na(+)-translocating ATPase of Enterococcus hirae. J Biol Chem 269:11037-44 (1994) PMID:8157629
